Ganglioside GQ1b alpha(t18:0)
=============================

SwissLipids class SLM:000758576.
Synonyms: N-acetyl-alpha-neuraminosyl-(2->3)-beta-D-galactosyl-(1->3)-[N-acetyl-alpha-neuraminosyl-(2->6)]-N-acetyl-beta-D-galactosaminyl-(1->4)-[N-acetyl-alpha-neuraminosyl-(2->8)-N-acetyl-alpha-neuraminosyl-(2->3)]-beta-D-galactosyl-(1->4)-beta-D-glucosyl-(1<->1')-ceramide(t18:0)(4-)
Parent class: Ganglioside GQ1b alpha
Formula: C89H145N6O56R
SMILES: [C@@]1(O[C@H]2[C@H]([C@H](O[C@H]([C@@H]2O)O[C@@H]3[C@H](O[C@@H](OC[C@@H]([C@@H]([C@@H](CCCCCCCCCCCCCC)O)O)NC(=O)*)[C@@H]([C@H]3O)O)CO)CO)O[C@H]4[C@@H]([C@H]([C@@H](O)[C@H](O4)CO[C@]5(O[C@]([C@@H]([C@H](C5)O)NC(C)=O)([C@@H]([C@H](O)CO)O)[H])C([O-])=O)O[C@@H]6O[C@@H]([C@@H]([C@@H]([C@H]6O)O[C@]7(O[C@]([C@@H]([C@H](C7)O)NC(C)=O)([C@@H]([C@@H](CO)O)O)[H])C([O-])=O)O)CO)NC(C)=O)(O[C@]([C@H](NC(=O)C)[C@H](C1)O)([C@@H]([C@H](O[C@]8(O[C@]([C@@H]([C@H](C8)O)NC(C)=O)([C@@H]([C@@H](CO)O)O)[H])C([O-])=O)CO)O)[H])C([O-])=O
ChEBI: CHEBI:141713
Lipid structures in the class: 85